Glyoxylate Metabolism in an organism that the file does not name
Subsystem of Published model iCR744, a genome-scale metabolic model of an organism that the file does not name. It holds 3 reactions and 1 gene.
The model file names no subsystems; reactions are grouped by the subsystem or pathway that their identifiers have in BiGG, VMH, KEGG or MetaCyc, so a group may be only a fragment of its pathway.

1. glycerate kinase, EC 2.7.1.31
   atp + glyc-R => 3pg + adp + h  (cytoplasm)

2. Glycolate dehydrogenase (NAD), EC 1.1.1.26, 1.1.1.29, 1.1.1.79
   glx + h + nadh => glyclt + nad  (cytoplasm)
   Genes: Rfer_3829

3. Glycolate dehydrogenase (NADP), EC 1.1.1.79
   glx + h + nadph => glyclt + nadp  (cytoplasm)
   Genes: Rfer_3829